Sarcoglycan-sarcospan-dystroglycan complex
Organism: Mus musculus
Source: CORUM 5.0

Subunits:
- Dag1
- Sgca
- Sgcb
- Sgcd
- Sgcg
- Sspn